Lipopolysaccharide Biosynthesis / Recycling in Escherichia coli SE11
Subsystem of iECSE_1348, a genome-scale metabolic model of Escherichia coli SE11. It holds 56 reactions and 43 genes.

- ATP [cytosol] + Core oligosaccharide lipid A [cytosol] + H2O [cytosol] -> ADP [cytosol] + Core oligosaccharide lipid A [periplasm] + H+ [cytosol] + Phosphate [cytosol]. Core oligosaccharide lipid A transport via ABC system (periplasm), encoded by ECSE_0973.
- Core oligosaccharide lipid A + Undecaprenyl diphosphate -> Core oligosaccharide lipid A diphosphate + Undecaprenyl phosphate in the periplasm. Lipid A core kinase (periplasm), encoded by ECSE_2443.
- ATP [cytosol] + Core oligosaccharide lipid A diphosphate [periplasm] + H2O [cytosol] -> ADP [cytosol] + Core oligosaccharide lipid A diphosphate [extracellular space] + H+ [cytosol] + Phosphate [cytosol]. Core oligosaccharide lipid A diphosphate transport via ABC system (periplasm to extracellular), encoded by ECSE_3484 and ECSE_3485 and ECSE_3483 and ECSE_4567 and ECSE_4568.
- Undecaprenyl phosphate [periplasm] -> Undecaprenyl phosphate [cytosol]. Undecaprenyl phosphate transport (cytoplasm to periplasm), no gene assigned.
- Undecaprenyl phosphate + Uridine 5''-diphospho-{beta}-4-deoxy-4-formamido-L-arabinose -> Undecaprenyl phosphate-4-amino-4-formyl-L-arabinose + UDP in the cytosol. Undecaprenyl phosphate-L-Ara4FN transferase, encoded by ECSE_2513.
- H2O + Undecaprenyl phosphate-4-amino-4-formyl-L-arabinose -> Formate + Undecaprenyl phosphate-4-amino-4-deoxy-L-arabinose in the cytosol. Undecaprenyl phosphate-L-Ara4FN formylase, encoded by ECSE_2515.
- Undecaprenyl phosphate-4-amino-4-deoxy-L-arabinose [cytosol] -> Undecaprenyl phosphate-4-amino-4-deoxy-L-arabinose [periplasm]. Transport (cytoplasm to periplasm), encoded by ECSE_2517 and ECSE_2518.
- Core oligosaccharide lipid A + Undecaprenyl phosphate-4-amino-4-deoxy-L-arabinose -> 4-Amino-4-deoxy-L-arabinose modified core oligosaccharide lipid A + Undecaprenyl phosphate in the periplasm. 4-amino-4-deoxy-L-arabinotransferase (LPS lipid A modification, periplasmic face of membrane)), encoded by ECSE_2516.
- 4-Amino-4-deoxy-L-arabinose modified core oligosaccharide lipid A [periplasm] + ATP [cytosol] + H2O [cytosol] -> 4-Amino-4-deoxy-L-arabinose modified core oligosaccharide lipid A [extracellular space] + ADP [cytosol] + H+ [cytosol] + Phosphate [cytosol]. Arabinose modified core oligosaccharide lipid A transport via ABC system (periplasm to extracellular), encoded by ECSE_3484 and ECSE_3485 and ECSE_3483 and ECSE_4567 and ECSE_4568.
- ATP [cytosol] + Core oligosaccharide lipid A [periplasm] + H2O [cytosol] -> ADP [cytosol] + Core oligosaccharide lipid A [extracellular space] + H+ [cytosol] + Phosphate [cytosol]. Core oligosaccharide lipid A transport via ABC system (periplasm to extracellular), encoded by ECSE_3484 and ECSE_3485 and ECSE_3483 and ECSE_4567 and ECSE_4568.
- Core oligosaccharide lipid A + H+ + Hexadecanoate (n-C16:0) -> H2O + Hepta-acylated core oligosaccharide lipid A (E. coli) in the extracellular space. Core oligosaccharide lipid A:hexadecanoate transferase (n-C16:0) (extracellular membrane), encoded by ECSE_0690.
- ATP [cytosol] + (enterobacterial common antigen)x4 core oligosaccharide lipid A [periplasm] + H2O [cytosol] -> ADP [cytosol] + (enterobacterial common antigen)x4 core oligosaccharide lipid A [extracellular space] + H+ [cytosol] + Phosphate [cytosol]. Enterobacterial common antigen (x4) core oligosaccharide lipid A transport via ABC system (periplasm to extracellular), encoded by ECSE_3484 and ECSE_3485 and ECSE_3483 and ECSE_4567 and ECSE_4568.
- Undecaprenyl-diphospho N-acetylglucosamine-N-acetylmannosaminuronate-N-acetamido-4,6-dideoxy-D-galactose [cytosol] -> Undecaprenyl-diphospho N-acetylglucosamine-N-acetylmannosaminuronate-N-acetamido-4,6-dideoxy-D-galactose [periplasm]. Enterobacterial common antigen transferase (flippase, cytoplasm to periplasm), encoded by ECSE_4075.
- 2 Undecaprenyl-diphospho N-acetylglucosamine-N-acetylmannosaminuronate-N-acetamido-4,6-dideoxy-D-galactose -> (enterobacterial common antigen)x2 undecaprenyl-diphosphate + H+ + Undecaprenyl diphosphate in the periplasm. Enterobacterial common antigen polymerase (periplasm), encoded by ECSE_4077 and ECSE_4068.
- (enterobacterial common antigen)x2 undecaprenyl-diphosphate + Undecaprenyl-diphospho N-acetylglucosamine-N-acetylmannosaminuronate-N-acetamido-4,6-dideoxy-D-galactose -> (enterobacterial common antigen)x3 undecaprenyl-diphosphate + H+ + Undecaprenyl diphosphate in the periplasm. Enterobacterial common antigen polymerase (periplasm), encoded by ECSE_4077 and ECSE_4068.
- (enterobacterial common antigen)x3 undecaprenyl-diphosphate + Undecaprenyl-diphospho N-acetylglucosamine-N-acetylmannosaminuronate-N-acetamido-4,6-dideoxy-D-galactose -> (enterobacterial common antigen)x4 undecaprenyl-diphosphate + H+ + Undecaprenyl diphosphate in the periplasm. Enterobacterial common antigen polymerase (periplasm), encoded by ECSE_4077 and ECSE_4068.
- Inner core oligosaccharide lipid A (E coli) + UDPglucose -> Glucosyl-inner core oligosaccharide lipid A + H+ + UDP in the cytosol. Glucosyltransferase I (LPS core synthesis), encoded by ECSE_3911.
- ATP [cytosol] + H2O [cytosol] + KDO(2)-lipid IV(A) [periplasm] -> ADP [cytosol] + H+ [cytosol] + KDO(2)-lipid IV(A) [extracellular space] + Phosphate [cytosol]. KDO(2)-lipid IV A transport via ABC system (periplasm to extracellular), encoded by ECSE_3484 and ECSE_3485 and ECSE_3483 and ECSE_4567 and ECSE_4568.
- D-Arabinose 5-phosphate + H2O + Phosphoenolpyruvate -> 3-Deoxy-D-manno-octulosonate 8-phosphate + Phosphate in the cytosol. 3-deoxy -D-manno-octulosonic -acid 8-phosphate synthase (EC 2.5.1.55), encoded by ECSE_1265.
- H2O + 3-Deoxy-D-manno-octulosonate 8-phosphate -> 3-Deoxy-D-manno-2-octulosonate + Phosphate in the cytosol. 3-deoxy-manno-octulosonate-8-phosphatase (EC 3.1.3.45), encoded by ECSE_3482.
- CTP + 3-Deoxy-D-manno-2-octulosonate -> CMP-3-deoxy-D-manno-octulosonate + Diphosphate in the cytosol. 3-deoxy-manno-octulosonate cytidylyltransferase (EC 2.7.7.38), encoded by ECSE_0977.
- CMP-3-deoxy-D-manno-octulosonate + KDO-lipid IV(A) -> CMP + H+ + KDO(2)-lipid IV(A) in the cytosol. 3-deoxy-D-manno-octulosonic acid transferase (EC 2.4.99.13), encoded by ECSE_3913.
- Cis-hexadec-9-enoyl-[acyl-carrier protein] (n-C16:1) + KDO(2)-lipid IV(A) -> Acyl carrier protein + KDO(2)-lipid IV(A) with palmitoleoyl in the cytosol. Endotoxin Synthesis (palmitoleoyl ACP), encoded by ECSE_2675.
- (R)-3-Hydroxytetradecanoyl-[acyl-carrier protein] + UDP-N-acetyl-D-glucosamine <-> Acyl carrier protein + UDP-3-O-(3-hydroxytetradecanoyl)-N-acetylglucosamine in the cytosol. UDP-N-acetylglucosamine acyltransferase (EC 2.3.1.129), encoded by ECSE_1158 and ECSE_0180.
- H2O + UDP-3-O-(3-hydroxytetradecanoyl)-N-acetylglucosamine -> Acetate + UDP-3-O-(3-hydroxytetradecanoyl)-D-glucosamine in the cytosol. UDP-3-O-acetylglucosamine deacetylase (EC 3.5.1.108), encoded by ECSE_0098.
- (R)-3-Hydroxytetradecanoyl-[acyl-carrier protein] + UDP-3-O-(3-hydroxytetradecanoyl)-D-glucosamine -> Acyl carrier protein + H+ + UDP-2,3-bis(3-hydroxytetradecanoyl)glucosamine in the cytosol. UDP-3-O-(3-hydroxymyristoyl)glucosamine acyltransferase (EC 2.3.1.191), encoded by ECSE_0178.
- 2,3-Bis(3-hydroxytetradecanoyl)-beta-D-glucosaminyl 1-phosphate + UDP-2,3-bis(3-hydroxytetradecanoyl)glucosamine -> H+ + Lipid A Disaccharide + UDP in the cytosol. Lipid A disaccaride synthase (EC 2.4.1.182), encoded by ECSE_0181.
- ATP + Lipid A Disaccharide -> ADP + H+ + 2,3,2'3'-Tetrakis(beta-hydroxymyristoyl)-D-glucosaminyl-1,6-beta-D-glucosamine 1,4'-bisphosphate in the cytosol. Tetraacyldisaccharide 4'kinase (EC 2.7.1.130), encoded by ECSE_0974.
- CMP-3-deoxy-D-manno-octulosonate + 2,3,2'3'-Tetrakis(beta-hydroxymyristoyl)-D-glucosaminyl-1,6-beta-D-glucosamine 1,4'-bisphosphate -> CMP + H+ + KDO-lipid IV(A) in the cytosol. 3-deoxy-D-manno-octulosonic acid transferase (EC 2.4.99.12), encoded by ECSE_3913.
- H2O + UDP-2,3-bis(3-hydroxytetradecanoyl)glucosamine -> 2 H+ + 2,3-Bis(3-hydroxytetradecanoyl)-beta-D-glucosaminyl 1-phosphate + UMP in the cytosol. UDP-sugar hydrolase (EC 3.6.1.54), encoded by ECSE_0549.
- KDO(2)-lipid IV(A) with palmitoleoyl + Myristoyl-ACP (n-C14:0ACP) -> Acyl carrier protein + Cold adapted KDO(2)-lipid (A) in the cytosol. Endotoxin Synthesis (myristoyl transferase), encoded by ECSE_2031.
- ATP [cytosol] + H2O [cytosol] + Cold adapted KDO(2)-lipid (A) [cytosol] -> ADP [cytosol] + H+ [cytosol] + Cold adapted KDO(2)-lipid (A) [periplasm] + Phosphate [cytosol]. Lipid (cold) A transport via ABC system (periplasm), encoded by ECSE_0973.
- ATP [cytosol] + H2O [cytosol] + Cold adapted KDO(2)-lipid (A) [periplasm] -> ADP [cytosol] + H+ [cytosol] + Cold adapted KDO(2)-lipid (A) [extracellular space] + Phosphate [cytosol]. Cold lipid A transport via ABC system (periplasm to extracellular), encoded by ECSE_3484 and ECSE_3485 and ECSE_3483 and ECSE_4567 and ECSE_4568.
- Dodecanoyl-ACP (n-C12:0ACP) + KDO(2)-lipid IV(A) -> Acyl carrier protein + KDO(2)-lipid IV(A) with laurate in the cytosol. Endotoxin Synthesis (lauroyl transferase) (EC 2.3.1.241), encoded by ECSE_1117.
- KDO(2)-lipid IV(A) with laurate + Myristoyl-ACP (n-C14:0ACP) -> Acyl carrier protein + KDO(2)-lipid (A) in the cytosol. Endotoxin Synthesis (myristoyl transferase) (EC 2.3.1.243), encoded by ECSE_2031.
- ADP-L-glycero-D-manno-heptose + KDO(2)-lipid (A) -> ADP + H+ + Heptosyl-kdo2-lipidA in the cytosol. Heptosyltransferase I (LPS core synthesis) (EC 2.4), encoded by ECSE_3904.
- ADP-L-glycero-D-manno-heptose + Heptosyl-kdo2-lipidA -> ADP + H+ + Heptosyl-heptosyl-kdo2-lipidA in the cytosol. Heptosyltransferase II (LPS core synthesis) (EC 2), encoded by ECSE_3903.
- ATP + Heptosyl-heptosyl-kdo2-lipidA -> ADP + H+ + Phospho-heptosyl-heptosyl-kdo2-lipidA in the cytosol. LPS heptose kinase I (LPS core synthesis), encoded by ECSE_3910.
- ADP-L-glycero-D-manno-heptose + Phospho-heptosyl-heptosyl-kdo2-lipidA -> ADP + H+ + Heptosyl-phospho-heptosyl-heptosyl-kdo2-lipidA in the cytosol. Heptosyltransferase III (LPS core synthesis), encoded by ECSE_3912.
- ATP [cytosol] + H2O [cytosol] + KDO(2)-lipid (A) [cytosol] -> ADP [cytosol] + H+ [cytosol] + KDO(2)-lipid (A) [periplasm] + Phosphate [cytosol]. Lipid A transport via ABC system (periplasm), encoded by ECSE_0973.
- ATP [cytosol] + H2O [cytosol] + KDO(2)-lipid (A) [periplasm] -> ADP [cytosol] + H+ [cytosol] + KDO(2)-lipid (A) [extracellular space] + Phosphate [cytosol]. Lipid A transport via ABC system (periplasm to extracellular), encoded by ECSE_3484 and ECSE_3485 and ECSE_3483 and ECSE_4567 and ECSE_4568.
- H+ + Hexadecanoate (n-C16:0) + KDO(2)-lipid (A) -> H2O + Hepta-acylated KDO(2)-lipid (A) in the extracellular space. Lipid A:hexadecanoate transferase (n-C16:0) (extracellular membrane), encoded by ECSE_0690.
- KDO(2)-lipid (A) + Phosphatidylethanolamine (dihexadec-9enoyl, n-C16:1) -> 1,2-Diacyl-sn-glycerol (dihexadec-9-enoyl, n-C16:1) + Phosphoethanolamine KDO(2)-lipid (A) in the periplasm. Phosphoethanolamine transferase (c-C16:1), encoded by ECSE_3819.
- ATP [cytosol] + Phosphoethanolamine KDO(2)-lipid (A) [periplasm] + H2O [cytosol] -> ADP [cytosol] + Phosphoethanolamine KDO(2)-lipid (A) [extracellular space] + H+ [cytosol] + Phosphate [cytosol]. Phosphoethanolamine lipid A transport via ABC system (periplasm to extracellular), encoded by ECSE_3484 and ECSE_3485 and ECSE_3483 and ECSE_4567 and ECSE_4568.
- KDO(2)-lipid (A) + Phosphatidylethanolamine (dioctadec-11-enoyl, n-C18:1) -> 1,2-Diacyl-sn-glycerol (dioctadec-11-enoyl, n-C18:1) + Phosphoethanolamine KDO(2)-lipid (A) in the periplasm. Phosphoethanolamine transferase (c-C16:1), encoded by ECSE_3819.
- ATP [cytosol] + H2O [cytosol] + (O16 antigen)x4 core oligosaccharide lipid A [periplasm] -> ADP [cytosol] + H+ [cytosol] + (O16 antigen)x4 core oligosaccharide lipid A [extracellular space] + Phosphate [cytosol]. O16 antigen (x4) core oligosaccharide lipid A transport via ABC system (periplasm to extracellular), encoded by ECSE_3484 and ECSE_3485 and ECSE_3483 and ECSE_4567 and ECSE_4568.
- Acetyl-CoA + Rhamanosyl-N-acetylglucosamyl-undecaprenyl diphosphate -> O-acetyl-rhamanosyl-N-acetylglucosamyl-undecaprenyl diphosphate + Coenzyme A in the cytosol. Rhamanosyl-N-acetylglucosamyl-undecaprenyl diphosphate O-acetyltransferase (LPS O16 antigen biosynthesis), encoded by wbbJ.
- Galactofuranosyl-glucosyl-O-acetyl-rhamanosyl-N-acetylglucosamyl-undecaprenyl diphosphate + UDPglucose -> H+ + O16 antigen undecaprenyl diphosphate + UDP in the cytosol. Glucosyltransferase II (LPS O16 antigen biosynthesis), no gene assigned.
- Sedoheptulose 7-phosphate -> D-Glycero-D-manno-heptose 7-phosphate in the cytosol. Sedoheptulose 7-phosphate isomerase (EC 5.3.1.28), encoded by ECSE_0243.
- ATP + D-Glycero-D-manno-heptose 7-phosphate -> ADP + D-Glycero-D-manno-heptose 1,7-bisphosphate + H+ in the cytosol. D-glycero-D-manno-heptose 7-phosphate kinase, encoded by ECSE_3332.
- D-Glycero-D-manno-heptose 1,7-bisphosphate + H2O -> D-Glycero-D-manno-heptose 1-phosphate + Phosphate in the cytosol. D-glycero-D-manno-heptose 1,7-bisphosphate phosphatase, encoded by ECSE_0202.
- ATP + D-Glycero-D-manno-heptose 1-phosphate + H+ -> ADP-D-glycero-D-manno-heptose + Diphosphate in the cytosol. D-glycero-D-manno-hepose 1-phosphate adenyltransferase (EC 2.7.7.70), encoded by ECSE_3332.
- ADP-D-glycero-D-manno-heptose -> ADP-L-glycero-D-manno-heptose in the cytosol. ADP-D-glycero-D-manno-heptose epimerase (EC 5.1.3.20), encoded by ECSE_3902.
- Nicotinamide adenine dinucleotide + UDP-D-glucuronate -> CO2 + Nicotinamide adenine dinucleotide - reduced + UDP-4-keto-pyranose in the cytosol. UDP-glucuronate C-4'' decarboxylase (EC 1.1.1.305), encoded by ECSE_2514.
- L-Glutamate + UDP-4-keto-pyranose <-> 2-Oxoglutarate + Uridine 5''-diphospho-{beta}-4-deoxy-4-amino-L-arabinose in the cytosol. UDP-4''-ketopentose:UDP-4-amino-4-deoxy-L-arabinose aminotransferase (EC 2.6.1.87), encoded by ECSE_2512.
- 10-Formyltetrahydrofolate + Uridine 5''-diphospho-{beta}-4-deoxy-4-amino-L-arabinose -> H+ + 5,6,7,8-Tetrahydrofolate + Uridine 5''-diphospho-{beta}-4-deoxy-4-formamido-L-arabinose in the cytosol. UDP-L-Ara4N formyltransferase (EC 2.1.2.13), encoded by ECSE_2514.